2-Naphthylamine
Rattus norvegicus, Comparative Toxicogenomics Database, MeSH D015081

Interactions in context:
- CYP4B1 protein results in increased metabolism of 2-Naphthylamine (PMID 9310344)
- ENPEP protein results in increased metabolism of 2-Naphthylamine analog (PMID 11732752)
- LNPEP protein results in increased metabolism of 2-Naphthylamine analog (PMID 11732752)
- RNPEP protein results in increased metabolism of 2-Naphthylamine analog (PMID 11732752)
